Glycan: GXXGGol
KEGG glycan G06126
Also called: (Glc)5 (Xyl)2

[Properties]
- Mass: 1093
- Composition: (Glc)5 (Xyl)2

[Cross-references]
- CCSD
- GlyTouCan: G31157QP
- JCGGDB: JCGG-STR012197
